Pathway: L-valine biosynthesis
Organism: Buchnera aphidicola subsp. Uroleucon erigeronensis

Class: Amino-acid biosynthesis

Sub-pathway: L-valine from pyruvate
Step 2 of 4: Ketol-acid reductoisomerase (NADP(+)), gene ilvC, UniProt Q9AQ97, EC 1.1.1.86
  (2R)-2,3-dihydroxy-3-methylbutanoate + NADP(+) = (2S)-2-acetolactate + NADPH + H(+) [RHEA:22068]
  (2R,3R)-2,3-dihydroxy-3-methylpentanoate + NADP(+) = (S)-2-ethyl-2-hydroxy-3-oxobutanoate + NADPH + H(+) [RHEA:13493]
  Cofactors: Mg(2+)
  Function: Involved in the biosynthesis of branched-chain amino acids (BCAA). Catalyzes an alkyl-migration followed by a ketol-acid reduction of (S)-2-acetolactate (S2AL) to yield (R)-2,3-dihydroxy-isovalerate. In the isomerase reaction, S2AL is rearranged via a Mg-dependent methyl migration to produce 3-hydroxy-3-methyl-2-ketobutyrate (HMKB). In the reductase reaction, this 2-ketoacid undergoes a metal-dependent reduction by NADPH to yield (R)-2,3-dihydroxy-isovalerate.
  Evidence for the pathway: by similarity
